BIM 23206
organism not stated, Comparative Toxicogenomics Database, MeSH C519496

BIM 23206 results in increased activity of protein:
- SSTR5 (PMID 16954443)
